Curated chemical-gene interactions, Comparative Toxicogenomics Database
Organism: organism not stated

The compound results in decreased activity of protein:
- HSD11B1 (PMID 21786805)
- HSD11B2 (PMID 15743993)

Compound: Carbenoxolone (MeSH D002229)
